# GEMM_RNA_motif regulon

Organism: Clostridium beijerincki NCIMB 8052
Source: RegPrecise 3
Regulator type: RNA regulatory element
Size: 7 genes in 4 operons
Method: comparative genomics reconstruction; positions are relative to the first gene's start codon

Regulated operons:
- Cbei_0874-tlpA. Element: ATATCAATAGGCACA... at -433 (score 65.2). Genes: Cbei_0874: Acetyltransferase-like; tlpA (Cbei_0875): Methyl-accepting chemotaxis protein.
- motA-motB. Element: TAAATGTTACTAGCA... at -260 (score 68.6). Genes: motA (Cbei_4273): Flagellar motor rotation protein MotA; motB (Cbei_4272): Flagellar motor rotation protein MotB.
- cheY. Element: TATTGAATTGGCAAA... at -120 (score 62.2). Genes: cheY (Cbei_0537): Chemotaxis regulator - transmits chemoreceptor signals to flagelllar motor components CheY.
- Cbei_4033-fabH. Element: GTATTGATAATAGCA... at -229 (score 71.8). Genes: Cbei_4033: hypothetical protein; fabH (Cbei_4032): 3-oxoacyl-[acyl-carrier-protein] synthase, KASIII (EC 2.3.1.41).

Biological process: Second messenger response
Effector: Cyclic diguanylate
Regulator family: RF01051
Regulog: GEMM_RNA_motif - Clostridiaceae
